Organism: Prosthecochloris aestuarii (strain DSM 271 / SK 413)

Sub-pathway: succinate from succinyl-CoA (ligase route)
Step 1 of 1: Succinate--CoA ligase [ADP-forming] subunit beta, gene sucC (Paes_0607), UniProt B4S612, EC 6.2.1.5
  succinyl-CoA + ADP + phosphate => succinate + ATP + CoA [RHEA:17661]
  succinyl-CoA + GDP + phosphate => GTP + succinate + CoA [RHEA:22120]
  Cofactors: Mg(2+)
  Evidence for the pathway: by sequence model

Pathway: tricarboxylic acid cycle (carbohydrate metabolism) in Prosthecochloris aestuarii (strain DSM 271 / SK 413).
